GLTSCR2: innate immunity interactions
Curated in InnateDB. Organism: Homo sapiens.

- Complex of 37 interactors (physical association). anti tag coimmunoprecipitation, epithelial cell, embryonic kidney cell line, PMID 21903422